Pathway figure: Starch synthesis in pollen grains
Paper: Starch Turnover and Metabolism during Flower and Early Embryo Development. Afif Hedhly, et al. Plant Physiol. 2016 Dec;172(4):2388-2402. PMC5129708, F7
Possible Homo sapiens genes, matched automatically to the figure's text: SHD, PGM1, PGM2, SPP1, ISCA1, GLI3, SULT1A2, SH2B2, PGM3, SEPHS2, INTS4, TRIP10, SPP2, UGP2, POLE2, AIRE

Caption: Model of starch synthesis in pollen grains. A schematic representation is shown for carbohydrate metabolism and transport in the pollen grain. All expressed isoforms during pollen development are indicated in red. Sugar uptake by the pollen occurs only via the apoplast, because developing microspores are symplastically isolated. Suc is either transported via the apoplast (SUC transporters) or metabolized first by cell wall invertases, and the resulting monosaccharides are transported by STP, PMT, and INT transporters. In the cytosol, expressed genes of the different metabolic routes for Suc, monosaccharide, hexose phosphate, and starch metabolism are depicted. Not or lowly expressed but important genes are indicated in green; expressed genes with unknown functions or with unknown substrate specificities are in blue; and the three genes for which we analyzed insertional mutants are highlighted by red boxes. Based on these expression patterns, the most likely pathway of starch biosynthesis within the developing pollen grain is highlighted in yellow. For the full names of enzymes and genes, see .
